Compound: Methoprotryne
KEGG compound C19104

Properties:
  Formula: C11H21N5OS
  Exact mass: 271.1467
  Mol weight: 271.3823

Classification:
  Pesticides > Obsolete pesticides > Herbicides > Triazine herbicides

Cross-references:
  CAS: 841-06-5
  PubChem: 124489776
  ChEBI: 82226
